MNXR193493: reaction in the MetaNetX namespace

Reaction: UDP + alpha-D-Glc-(1->3)-alpha-L- QuiNAc-(1->3)-alpha-D-GlcNAc-diphospho-ditrans,octacis-undecaprenol + H(+) = alpha-L- QuiNAc-(1->3)-alpha-D-GlcNAc-PP-undecaprenol + UDP-alpha-D-glucose
Mass and charge balanced.
Compounds:
- UDP (MNXM1102128; chebi:58223), C9H11N2O12P2, charge -3, SMILES O=C1C=CN([C@@H]2O[C@H](COP(=O)([O-])OP(=O)([O-])[O-])[C@@H](O)[C@H]2O)C(=O)N1
- alpha-D-Glc-(1->3)-alpha-L- QuiNAc-(1->3)-alpha-D-GlcNAc-diphospho-ditrans,octacis-undecaprenol (MNXM1132525; metacycM:CPD-23785), C77H126N2O21P2, charge -2, SMILES CC(=O)N[C@@H]1[C@@H](O[C@H]2[C@H](O)[C@@H](CO)O[C@H](OP(=O)([O-])OP(=O)([O-])OC/C=C(/C)CC/C=C(/C)CC/C=C(/C)CC/C=C(/C)CC/C=C(/C)CC/C=C(/C)CC/C=C(/C)CC/C=C(/C)CC/C=C(\C)CC/C=C(\C)CCC=C(C)C)[C@@H]2NC(C)=O)O[C@@H](C)[C@H](O)[C@H]1O[C@H]1O[C@H](CO)[C@@H](O)[C@H](O)[C@H]1O
- H(+) (MNXM1; mnx:PROTON), H, charge 1, SMILES [H+]
- alpha-L- QuiNAc-(1->3)-alpha-D-GlcNAc-PP-undecaprenol (MNXM1132524; metacycM:CPD-23784), C71H116N2O16P2, charge -2, SMILES CC(=O)N[C@@H]1[C@@H](O[C@H]2[C@H](O)[C@@H](CO)O[C@H](OP(=O)([O-])OP(=O)([O-])OC/C=C(/C)CC/C=C(/C)CC/C=C(/C)CC/C=C(/C)CC/C=C(/C)CC/C=C(/C)CC/C=C(/C)CC/C=C(/C)CC/C=C(\C)CC/C=C(\C)CCC=C(C)C)[C@@H]2NC(C)=O)O[C@@H](C)[C@H](O)[C@H]1O
- UDP-alpha-D-glucose (MNXM1364019; chebi:58885), C15H22N2O17P2, charge -2, SMILES O=C1C=CN([C@@H]2O[C@H](COP(=O)([O-])OP(=O)([O-])O[C@H]3O[C@H](CO)[C@@H](O)[C@H](O)[C@H]3O)[C@@H](O)[C@H]2O)C(=O)N1
EC numbers: 2.4.1

The same reaction in each source database:
- MetaCyc RXN-21883: UDP-alpha-D-glucose + alpha-L- QuiNAc-(1->3)-alpha-D-GlcNAc-PP-undecaprenol => UDP + alpha-D-Glc-(1->3)-alpha-L- QuiNAc-(1->3)-alpha-D-GlcNAc-diphospho-ditrans,octacis-undecaprenol + H+
